Caption: Schematic diagram of cholesterol anabolism divided in a branching process that starts with mevalonate synthesis and includes the rate limiting enzyme, HMGCR. Subsequent to the mevalonate pathway, isoprenoid side-products and squalene are generated. The post squalene portion commits to sterol synthesis and leads to lanosterol production. The pathway then takes two routes: cholesterol synthesis I and II. Both pathways result in the production of cholesterol but differ in the specific enzymatic steps and intermediate metabolites of the pathways. Cholesterol synthesis pathway I is further subdivided into cholesterol synthesis III that is most prominent during early brain development.
Paper: Cholesterol homeostasis markers are localized to mouse hippocampal pyramidal and granule layers. Chris M. Valdez, et al. Hippocampus. ;20(8):902-905. PMC2889181, F1
Pathway figure: Schematic diagram of cholesterol anabolism divided in a branching process that starts with mevalonate synthesis and includes the rate limiting enzyme, HMGCR
